# Virion - Flavivirus and Alphavirus
KEGG reference pathway map03264
Class: Genetic Information Processing > Information processing in viruses

Orthologs on the map
  TYRO3 protein tyrosine kinase 3 (TYRO3, RSE, K05116) [EC 2.7.10.1]: human TYRO3
  C-type lectin domain family 4 member L/M (CLEC4L_M, DC-SIGN, K06563): human CLEC4M, CD209
  prohibitin 1 (PHB1, K17080): human PHB1; budding yeast PHB1
  Alphavirus structral polyprotein (p130, K19288)
  hepatitis A virus cellular receptor 1 (HAVCR1, CD365, K20413): human HAVCR1
  matrix remodeling-associated protein 8 (MXRA8, K24402): human MXRA8
  Flavivirus structral polyprotein (POLY, K24570)
  Flavivirus envelope protein E (E, K25003)
  Alphavirus spike glycoprotein E2 (K25126)
  Alphavirus polyprotein P1234 (gp1, K25300)
  Flavivirus non-structural protein 4B (NS4B, K25326)
  Flavivirus non-structural protein 1 (NS1, K25327)
  Flavivirus serine protease NS3 catalytic subunit (NS3, K25328) [EC 3.4.21.91, 3.6.1.15, 5.6.2.6]
  Flavivirus serine protease subunit NS2B (NS2B, K25329)
  Flavivirus non-structural protein 4A (NS4A, K25330)
  Flavivirus non-structural protein 2A (NS2A, K25331)
  Flavivirus RNA-directed RNA polymerase NS5 (NS5, K25332) [EC 2.1.1.56., 2.1.1.57, 2.7.7.48]
  Alphavirus spike glycoprotein E1 (K25804)
  Alphavirus protease nsP2 (nsP2, K25923) [EC 3.4.22.-]
  Alphavirus capsid protein (C, K25929) [EC 3.4.21.90]
  Flavivirus small envelope protein M (M, K25999)
  Flavivirus capsid protein C (C, K26000)
  Alphavirus RNA-directed RNA polymerase nsP4 (nsP4, K26140) [EC 2.7.7.48]

Compounds
  Chondroitin sulfate (C00607)
  Heparan sulfate (C00925)

Cross-references
  PDB: 5IRE 5LBS 2XFB 3J2W 3N42 5VU2 5H23

References
  Sirohi D et al. The 3.8 A resolution cryo-EM structure of Zika virus. Science 352:467-70 (2016) doi:10.1126/science.aaf5316
  Tan TY et al. Capsid protein structure in Zika virus reveals the flavivirus assembly process. Nat Commun 11:895 (2020) doi:10.1038/s41467-020-14647-9
  Voss JE et al. Glycoprotein organization of Chikungunya virus particles revealed by X-ray crystallography. Nature 468:709-12 (2010) doi:10.1038/nature09555
  Sun S et al. Structural analyses at pseudo atomic resolution of Chikungunya virus and antibodies show mechanisms of neutralization. Elife 2:e00435 (2013) doi:10.7554/eLife.00435
  Yap ML et al. Structural studies of Chikungunya virus maturation. Proc Natl Acad Sci U S A 114:13703-13707 (2017) doi:10.1073/pnas.1713166114
  Basore K et al. Cryo-EM Structure of Chikungunya Virus in Complex with the Mxra8 Receptor. Cell 177:1725-1737.e16 (2019) doi:10.1016/j.cell.2019.04.006
  Sharma R et al. Structure-function insights into chikungunya virus capsid protein: Small molecules targeting capsid hydrophobic pocket. Virology 515:223-234 (2018) doi:10.1016/j.virol.2017.12.020
  PubMed ids linked to this entry: 21124458, 23577234, 27033547, 29203665, 29306785, 31080061, 32060358
